Reaction: AH2 + 3-Oxo-Delta4-steroid = A + 3-Oxo-5alpha-steroid
Not balanced or not checked.
Compounds:
- AH2 (MNXM1102421; seedM:cpd11610)
- 3-Oxo-Delta4-steroid (MNXM735200; keggC:C00619), C19H28O, charge 0, SMILES CC12CCCC1C1CCC3=CC(=O)CCC3(C)C1CC2
- A (MNXM35; chebi:13193), H4*, charge 0, SMILES [H][*]([H])([H])[H]
- 3-Oxo-5alpha-steroid (MNXM725951; keggC:C02940), C19H30O, charge 0, SMILES CC12CCCC1C1CC[C@H]3CC(=O)CCC3(C)C1CC2

The same reaction in each source database:
- ModelSEED: 3-Oxo-5alpha-steroid + A = 3-Oxo-delta4-steroid + AH2

Names: 3-Oxo-5alpha-steroid:(acceptor) delta4-oxidoreductase; R02643; 3-oxo-5alpha-steroid 4-dehydrogenase (acceptor)
EC numbers: 1.3.99.5 (3-oxo-5alpha-steroid 4-dehydrogenase (acceptor))
Source identifiers: ModelSEED rxn06204
MetaNetX MNXR135177
